Reaction: Gold-Au (MNXM149057) [side 1] + H(+) (MNXM1) [side 2] + ADP (MNXM40333) [side 2] + phosphate (MNXM9) [side 2] = Gold-Au (MNXM149057) [side 2] + ATP (MNXM3) [side 2] + H2O (WATER) [side 2]
Mass and charge balanced. Transport between compartments.
Compounds:
- Gold-Au (MNXM149057; biggM:au)
- H(+) (MNXM1; mnx:PROTON), H, charge 1, SMILES [H+]
- ADP (MNXM40333; chebi:456216), C10H12N5O10P2, charge -3, SMILES NC1=NC=NC2=C1N=CN2[C@@H]1O[C@H](COP(=O)([O-])OP(=O)([O-])[O-])[C@@H](O)[C@H]1O
- phosphate (MNXM9; chebi:43474), HO4P, charge -2, SMILES [H]OP(=O)([O-])[O-]
- ATP (MNXM3; chebi:30616), C10H12N5O13P3, charge -4, SMILES NC1=NC=NC2=C1N=CN2[C@@H]1O[C@H](COP(=O)([O-])OP(=O)([O-])OP(=O)([O-])[O-])[C@@H](O)[C@H]1O
- H2O (WATER; mnx:WATER), H2O, charge 0, SMILES [H]O[H]

The same reaction in each source database:
- BiGG: ADP C10H12N5O10P2 [cytosol] + H+ [cytosol] + Phosphate [cytosol] + Gold-Au [periplasm] = ATP C10H12N5O13P3 [cytosol] + H2O H2O [cytosol] + Gold-Au [cytosol]

Names: Gold Au 1 ABC transporter periplasm

Source identifiers: BiGG AU1abcpp
MetaNetX MNXR96144
